pyrimidine ribonucleotides de novo biosynthesis

Organism: Mus musculus
Source: MouseCyc (gene list; steps from MetaCyc)

Reaction steps:
[UMP biosynthesis I]
1. 2 ATP + L-glutamine + hydrogen carbonate + H2O => L-glutamate + carbamoyl phosphate + 2 ADP + phosphate + 2 H+ (EC 6.3.5.5; CARBPSYN-RXN)
2. L-aspartate + carbamoyl phosphate => H+ + N-carbamoyl-L-aspartate + phosphate (EC 2.1.3.2; ASPCARBTRANS-RXN)
3. H+ + N-carbamoyl-L-aspartate => (S)-dihydroorotate + H2O (EC 3.5.2.3; DIHYDROOROT-RXN)
4. an electron-transfer quinone + (S)-dihydroorotate [in] => an electron-transfer quinol + orotate [in] (EC 1.3.5.2; DIHYDROOROTATE-DEHYDROGENASE-RXN; location: inner membrane (sensu Gram-negative Bacteria))
5. 5-phospho-α-D-ribose 1-diphosphate + orotate => orotidine 5'-phosphate + diphosphate (EC 2.4.2.10; OROPRIBTRANS-RXN)
6. orotidine 5'-phosphate + H+ => UMP + CO2 (EC 4.1.1.23; OROTPDECARB-RXN)
[UTP and CTP de novo biosynthesis]
7. ATP + UMP => ADP + UDP (EC 2.7.4.22, 2.7.4.14; RXN-12002)
8. ATP + UDP => ADP + UTP (EC 2.7.4.6; UDPKIN-RXN)
9. ATP + UTP + L-glutamine + H2O => 2 H+ + ADP + phosphate + CTP + L-glutamate (EC 6.3.4.2; CTPSYN-RXN)

Genes (15): Umps, Cad, Cps1, Rp2, Nme5, Nme4, Nme3, Nme2, Nme1, Nme6, Ctps2, Ctps1, Nme7, Cmpk2, Cmpk1

Identifier: PWY0-162
Synonyms: pyrimidine biosynthesis
Pathway class: Pyrimidine Ribonucleotide De Novo Biosynthesis
Part of: superpathway of histidine, purine, and pyrimidine biosynthesis; superpathway of pyrimidine deoxyribonucleotides de novo biosynthesis
Sub-pathways: UTP and CTP de novo biosynthesis; UMP biosynthesis I
Linked pathways: L-glutamine -> L-glutamine biosynthesis I; L-aspartate -> L-aspartate biosynthesis; CTP -> UTP and CTP dephosphorylation I -> pyrimidine deoxyribonucleotides de novo biosynthesis I
Expected taxonomic range: Eukaryota; Bacteria
Key reactions: dihydroorotate dehydrogenase
References: PMID 12369616, 15604701, 16024685, 9576794, 16669783

Summary (from the reference record of this pathway):
General Background

Pyrimidine and purine nucleoside triphosphates are the activated precursors of DNA and RNA. The pyrimidine deoxyribonucleoside triphosphates dCTP and dTTP are incorporated into DNA while the ribonucleoside triphosphates CTP and UTP are incorporated into RNA. In addition, their diphosphates form activated derivatives of other molecules, such as UDP-α-D-glucose, CMP-3-deoxy-β-D-manno-octulosonate and dTDP-α-D-fucopyranose, for use in biosynthesis of polysaccharides, glycoproteins and phospholipids [PMID 9576794, 12369616, 16024685, 16669783].

In addition to de novo biosynthesis, salvage pathways reutilize exogenous free bases and nucleosides and some of the resulting pyrimidine nucleotides can enter the de novo biosynthesis pathways (see pyrimidine ribonucleosides salvage I, pyrimidine nucleobases salvage I and pyrimidine deoxyribonucleosides salvage). The de novo biosynthetic pathways consume relatively large amounts of high energy phosphate and reducing power, and thus organisms prefer to use salvage pathways when possible. However, the de novo biosynthetic pathways are necessary when exogenous precursors are limiting. In order to conserve resources, the de novo pathways are regulated both by allosteric enzymes and at the gene expression level. These essential, evolutionarily conserved biosynthetic and salvage pathways are found in both prokaryotes and eukaryotes.

The pyrimidine nucleotide de novo biosynthetic pathway derives in part from the central metabolic precursors oxaloacetate and D-ribose 5-phosphate. L-aspartate, a precursor of pyrimidine ribonucleotides, is derived from oxaloacetate, which is generated in the TCA cycle.

About This Pathway

The de novo biosynthesis of UMP appears to be one of the most ancient biochemical pathways as it is evolutionary conserved in all species. The pathway converts hydrogen carbonate, L-glutamine, L-aspartate and 5-phospho-α-D-ribose 1-diphosphate (PRPP) to UMP (UMP), a pyrimidine nucleotide that can be subsequently converted to all other pyrimidine nucleotides.

The enzyme UMP kinase catalyzes the phosphorylation of UMP to form UDP. The eukaryotic enzyme also catalyzes the phosphorylation of CMP to CDP, and was thus named UMP/CMP kinase [PMID 15604701].

The penultimate enzyme in this pathway, nucleoside diphosphate kinase (NDK), catalyzes a reaction in which the terminal phosphate of a nucleoside triphosphate is transferred to a nucleoside diphosphate - in this case, the transfer of a phosphate from the purine ATP to the pyrimidine UDP, forming UTP. The enzyme has a broad substrate specificity, and is involved in the biosynthesis of several nucleoside-triphosphates, including formation of CTP from CDP.

Interconversion between thymidine and cytidine nucleotides is possible only at the level of nucleoside triphosphates, by the glutamine (or ammonia)-dependent enzyme CTP synthase.
